KCNMA1 (potassium calcium-activated channel subfamily M alpha 1)
Gallus gallus, PhosphoSitePlus regulatory sites

Protein type: Channel, potassium; Endoplasmic reticulum; Membrane protein, integral; Membrane protein, multi-pass
UniProt: Q8AYS8

Modified sites with a known effect (3):
- T871 phosphorylation: QANSQGFtPPGMDRS | function: intracellular localization; activity, inhibited | PMID 22094329
- S883 phosphorylation: DRSSPDNsPVHGLLR | function: intracellular localization; activity, inhibited | PMID 22094329
- T989 phosphorylation: ALRGGYStPQTLANR | function: intracellular localization | PMID 22094329
